Pathway: polypeptide chain elongation
Organism: Chlamydia trachomatis serovar D (strain ATCC VR-885 / DSM 19411 / UW-3/Cx)

Class: Protein biosynthesis

Member: Elongation factor P 1, gene efp1 (CT_122), UniProt O84124
  Location: Cytoplasm
  Function: Involved in peptide bond synthesis. Stimulates efficient translation and peptide-bond synthesis on native or reconstituted 70S ribosomes in vitro. Probably functions indirectly by altering the affinity of the ribosome for aminoacyl-tRNA, thus increasing their reactivity as acceptors for peptidyl transferase (By similarity).
Member: Elongation factor P 2, gene efp2 (CT_752), UniProt O84757
  Location: Cytoplasm
  Function: Involved in peptide bond synthesis. Stimulates efficient translation and peptide-bond synthesis on native or reconstituted 70S ribosomes in vitro. Probably functions indirectly by altering the affinity of the ribosome for aminoacyl-tRNA, thus increasing their reactivity as acceptors for peptidyl transferase (By similarity).
